MetaCyc pathway: phloridzin biosynthesis

5 reactions in ModelSEED biochemistry, ordered through shared intermediates.

1. rxn21850 | RXN-11467.c | NADPH + 4-Coumaroyl-CoA + FADH2 => NADP + FAD + H+ + 4-hydroxydihydrocinnamoyl-CoA
2. rxn21851 | RXN-11468.c | 3 H+ + 3 Malonyl-CoA + 4-hydroxydihydrocinnamoyl-CoA => 4 CoA + 3 CO2 + Phloretin | EC 2.3.1.-, 2.3.1.74
3. rxn21848 | RXN-11465.c | Phloretin + UDP-GLUCOSE => UDP + H+ + Phlorizin | dG'0 -19.1 +/- 0.4 kcal/mol (eQuilibrator)
4. rxn42744 | unnamed reaction | NADPH + H+ + 4-Coumaroyl-CoA => NADP + 4-hydroxydihydrocinnamoyl-CoA | EC 1.3.1.117; dG'0 -15.5 +/- 0.4 kcal/mol (eQuilibrator)
5. rxn37075 | RXN-11465.c.metaexp.CPD-12575 | UDP-glucose + Phloretin => UDP + H+ + Phlorizin | EC 2.4.1.357; dG'0 -18.5 +/- 0.5 kcal/mol (eQuilibrator)

Classes: Flavonoid Biosynthesis; Phenylpropanoid Derivative Biosynthesis; Secondary Metabolite Biosynthesis